ATP5F1C (Homo sapiens): relations recorded in HumanCyc
The pairs below are inferred automatically from reactions and complexes. Any citations are for those, not for the pair itself.

ATP5F1C catalyses a step that follows the step catalysed by AK1 [PMID 12110673]; AK2 [PMID 195572, 8843353, 9434148, 11485571, 11959398, 12110673 and 1 more]; AK3 [PMID 11485571, 11959398, 12110673, 15528193]; AK4 [PMID 12110673]; AK5 [PMID 10215863, 12110673]; AK7 [PMID 12110673]; AK8 [PMID 12110673]; DNM1 [PMID 12110673]; DNM1L [PMID 12110673]; DNM2 [PMID 12110673]; DNM3 [PMID 12110673]; GUK1 [PMID 8663313, 12110673]; LHPP [PMID 12110673]; LSG1 [PMID 12110673]; MTG1 [PMID 12110673]; NADK [PMID 11594753, 12110673]; NAXD [PMID 12110673, 21994945]; NME1 [PMID 9924799, 12110673]; NME2 [PMID 9924799, 12110673]; NME2P1 [PMID 12110673]; NME3 [PMID 12110673]; NME4 [PMID 9098850, 9099850, 11959398, 12110673, 15528193]; NME5 [PMID 12110673]; NME6 [PMID 12110673]; NME7 [PMID 12110673].
ATP5F1C catalyses a step that follows the step catalysed by NOCT [PMID 12110673, 31147539]; NTPCR [PMID 12110673, 17291528]; PPA1 [PMID 12110673]; PPA2 [PMID 12110673]; PRUNE1 [PMID 12110673].
ATP5F1C catalyses a step that precedes the step catalysed by ADCY1 [PMID 12110673]; ADCY10 [PMID 12110673]; ADCY2 [PMID 12110673]; ADCY3 [PMID 12110673]; ADCY4 [PMID 12110673]; ADCY5 [PMID 12110673]; ADCY6 [PMID 12110673]; ADCY7 [PMID 12110673]; ADCY8 [PMID 12110673]; ADCY9 [PMID 12110673]; CGAS [PMID 12110673, 30007416]; ENTPD1 [PMID 8529670, 8955160, 12110673]; ENTPD3 [PMID 12110673]; ENTPD8 [PMID 12110673]; NADK [PMID 11594753, 12110673]; NME1 [PMID 9924799, 12110673]; NME2 [PMID 9924799, 12110673]; NME2P1 [PMID 12110673]; NME3 [PMID 12110673]; NME4 [PMID 9098850, 9099850, 11959398, 12110673, 15528193]; NME5 [PMID 12110673]; NME6 [PMID 12110673]; NME7 [PMID 12110673]; OAS1 [PMID 3753689, 12110673]; OAS2 [PMID 3350819, 12110673].
ATP5F1C catalyses a step that precedes the step catalysed by OAS3 [PMID 3350819, 9880533, 12110673].